NADH-ubiquinone oxidoreductase chain 6 (gene ND6, UniProt Q85UJ0, BMDBP00290)

Organism: Bos taurus
Type: enzyme
General function: Energy production and conversion
Specific function: Core subunit of the mitochondrial membrane respiratory chain NADH dehydrogenase (Complex I) that is believed to belong to the minimal assembly required for catalysis. Complex I functions in the transfer of electrons from NADH to the respiratory chain. The immediate electron acceptor for the enzyme is believed to be ubiquinone.

Associated metabolites
Ubiquinol; QH2; NADH; Ubiquinone; Ubiquinol-6